*Transport, Extracellular in Leishmania major strain Friedlin
Subsystem of OptFlux repository model iAC560, a genome-scale metabolic model of Leishmania major strain Friedlin. It holds 63 reactions and 23 genes.

1. 5mta transport, extracellular
   5 Methylthioadenosine [cytosol] ⇌ 5 Methylthioadenosine [extracellular_space]

2. acetate transport in/out via proton symport
   Acetate [extracellular_space] + H [extracellular_space] ⇌ Acetate [cytosol] + H [cytosol]

3. D-alanine transport in/out via proton symport
   D Alanine [extracellular_space] + H [extracellular_space] ⇌ D Alanine [cytosol] + H [cytosol]
   Genes: LmjF14.0320 or LmjF22.0230 or LmjF11.0520 or LmjF27.0670

4. L-alanine transport in/out via proton symport
   L Alanine [extracellular_space] + H [extracellular_space] ⇌ L Alanine [cytosol] + H [cytosol]
   Genes: LmjF14.0320 or LmjF22.0230 or LmjF11.0520 or LmjF27.0670

5. L-arginine transport in via proton symport
   L Arginine [extracellular_space] + H [extracellular_space] ⇌ L Arginine [cytosol] + H [cytosol]
   Genes: LmjF14.0320 or LmjF22.0230 or LmjF11.0520 or LmjF27.0670

6. ascorbate transport in via proton symport
   L Ascorbate [extracellular_space] + H [extracellular_space] → L Ascorbate [cytosol] + H [cytosol]

7. L-asparagine transport in/out via proton symport
   L Asparagine [extracellular_space] + H [extracellular_space] ⇌ L Asparagine [cytosol] + H [cytosol]
   Genes: LmjF14.0320 or LmjF22.0230 or LmjF11.0520 or LmjF27.0670

8. L-aspartate transport in via proton symport
   L Aspartate [extracellular_space] + H [extracellular_space] ⇌ L Aspartate [cytosol] + H [cytosol]
   Genes: LmjF14.0320 or LmjF22.0230 or LmjF11.0520 or LmjF27.0670

9. Biotin uptake
   Biotin [extracellular_space] + H [extracellular_space] ⇌ Biotin [cytosol] + H [cytosol]

10. choline transport in/out via proton symport
   Choline [extracellular_space] + H [extracellular_space] ⇌ Choline [cytosol] + H [cytosol]

11. chsterol transport
   Cholesterol [extracellular_space] ⇌ Cholesterol [cytosol]

12. citrate transport in/out via proton symport
   Citrate [extracellular_space] + H [extracellular_space] ⇌ Citrate [cytosol] + H [cytosol]

13. CO2 transport out via diffusion
   CO2 [extracellular_space] ⇌ CO2 [cytosol]

14. L-cysteine transport in via proton symport
   L Cysteine [extracellular_space] + H [extracellular_space] ⇌ L Cysteine [cytosol] + H [cytosol]
   Genes: LmjF14.0320 or LmjF22.0230 or LmjF11.0520 or LmjF27.0670

15. D-lactate transport via proton symport
   H [extracellular_space] + D Lactate [extracellular_space] ⇌ H [cytosol] + D Lactate [cytosol]

16. Deoxyribose transport via ABC system
   ATP [cytosol] + H2O [cytosol] + Deoxyribose [extracellular_space] → ADP [cytosol] + Deoxyribose [cytosol] + H [cytosol] + Phosphate [cytosol]

17. ergosterol reversible transport
   Ergosterol [extracellular_space] ⇌ Ergosterol [cytosol]

18. folate transport via proton simport
   Folate [extracellular_space] + H [extracellular_space] ⇌ Folate [cytosol] + H [cytosol]

19. alpha-glucose transport, extracellular
   alpha D glucose [extracellular_space] + H [extracellular_space] → alpha D glucose [cytosol] + H [cytosol]
   Genes: LmjF36.6300 or LmjF33.0290 or LmjF36.6280 or LmjF36.6290

20. beta-glucose transport, extracellular
   beta D glucose [extracellular_space] + H [extracellular_space] → beta D glucose [cytosol] + H [cytosol]
   Genes: LmjF36.6300 or LmjF33.0290 or LmjF36.6280 or LmjF36.6290

21. L-glutamine transport in via proton symport
   L Glutamine [extracellular_space] + H [extracellular_space] ⇌ L Glutamine [cytosol] + H [cytosol]
   Genes: LmjF14.0320 or LmjF22.0230 or LmjF11.0520 or LmjF27.0670

22. L-glutamate transport in/out via proton symporter
   L Glutamate [extracellular_space] + H [extracellular_space] ⇌ L Glutamate [cytosol] + H [cytosol]
   Genes: LmjF14.0320 or LmjF22.0230 or LmjF11.0520 or LmjF27.0670

23. glycerol transport in/out via diffusion reversible
   Glycerol [cytosol] ⇌ Glycerol [extracellular_space]

24. glycine transport in/out via proton symport
   Glycine [extracellular_space] + H [extracellular_space] ⇌ Glycine [cytosol] + H [cytosol]
   Genes: LmjF14.0320 or LmjF22.0230 or LmjF11.0520 or LmjF27.0670

25. gthrd transport
   Reduced glutathione [extracellular_space] ⇌ Reduced glutathione [cytosol]

26. guanine transport in via proton symport
   Guanine [extracellular_space] + H [extracellular_space] → Guanine [cytosol] + H [cytosol]

27. H2O transport via diffusion
   H2O [extracellular_space] ⇌ H2O [cytosol]

28. Hydrogen sulfide transport
   Hydrogen sulfide [extracellular_space] ⇌ Hydrogen sulfide [cytosol]

29. L-histidine transport in via proton symport
   H [extracellular_space] + L Histidine [extracellular_space] ⇌ H [cytosol] + L Histidine [cytosol]
   Genes: LmjF14.0320 or LmjF22.0230 or LmjF11.0520 or LmjF27.0670

30. hypoxanthine transport in via proton symport
   H [extracellular_space] + Hypoxanthine [extracellular_space] → H [cytosol] + Hypoxanthine [cytosol]

31. L-isoeucine transport in/out via proton symport
   H [extracellular_space] + L Isoleucine [extracellular_space] ⇌ H [cytosol] + L Isoleucine [cytosol]
   Genes: LmjF35.4410

32. inositol transport in via proton symport
   H [extracellular_space] + myo Inositol [extracellular_space] ⇌ H [cytosol] + myo Inositol [cytosol]

33. L-leucine transport in/out via proton symport
   H [extracellular_space] + L Leucine [extracellular_space] ⇌ H [cytosol] + L Leucine [cytosol]
   Genes: LmjF35.4410

34. L-lysine transport in/out via proton symport
   H [extracellular_space] + L Lysine [extracellular_space] ⇌ H [cytosol] + L Lysine [cytosol]
   Genes: LmjF14.0320 or LmjF22.0230 or LmjF11.0520 or LmjF27.0670

35. malate symporter
   H [extracellular_space] + L Malate [extracellular_space] ⇌ H [cytosol] + L Malate [cytosol]

36. D-mannose transport in via proton symport
   H [extracellular_space] + D Mannose [extracellular_space] → H [cytosol] + D Mannose [cytosol]

37. L-methionine transport in/out via proton symport
   H [extracellular_space] + L Methionine [extracellular_space] ⇌ H [cytosol] + L Methionine [cytosol]
   Genes: LmjF14.0320 or LmjF22.0230 or LmjF11.0520 or LmjF27.0670

38. Nicotinic acid uptake
   Nicotinate [extracellular_space] ⇌ Nicotinate [cytosol]

39. ncam transport
   Nicotinamide [extracellular_space] ⇌ Nicotinamide [cytosol]

40. nh3 transport, extracellular
   Ammonia [cytosol] ⇌ Ammonia [extracellular_space]

41. ammonium transport out via K+ antiport
   H [extracellular_space] + Ammonium [extracellular_space] → H [cytosol] + Ammonium [cytosol]

42. O2 transport in via diffusion
   O2 [extracellular_space] ⇌ O2 [cytosol]

43. L-phenylalanine transport in/out via proton symport
   H [extracellular_space] + L Phenylalanine [extracellular_space] ⇌ H [cytosol] + L Phenylalanine [cytosol]
   Genes: LmjF14.0320 or LmjF22.0230 or LmjF11.0520 or LmjF27.0670

44. phosphate transport in/out via proton symporter
   H [extracellular_space] + Phosphate [extracellular_space] ⇌ H [cytosol] + Phosphate [cytosol]
   Genes: LmjF10.0030 or LmjF10.1300 or LmjF03.0500

45. Pantothenate reversible transport via proton symport
   H [extracellular_space] + R Pantothenate [extracellular_space] ⇌ H [cytosol] + R Pantothenate [cytosol]

46. PPI transport, extracellular
   Diphosphate [cytosol] ⇌ Diphosphate [extracellular_space]

47. L-proline transport in/out via proton symport
   H [extracellular_space] + L Proline [extracellular_space] ⇌ H [cytosol] + L Proline [cytosol]
   Genes: LmjF14.0320 or LmjF22.0230 or LmjF11.0520 or LmjF27.0670

48. pydxn transport
   Pyridoxine [extracellular_space] ⇌ Pyridoxine [cytosol]

49. pydx transport
   Pyridoxal [extracellular_space] ⇌ Pyridoxal [cytosol]

50. pyruvate reversible transport via proton symport
   H [extracellular_space] + Pyruvate [extracellular_space] ⇌ H [cytosol] + Pyruvate [cytosol]

51. ribose transport in via proton symporter
   H [extracellular_space] + D Ribose [extracellular_space] → H [cytosol] + D Ribose [cytosol]

52. L-serine transport in/out via proton symport
   H [extracellular_space] + L Serine [extracellular_space] ⇌ H [cytosol] + L Serine [cytosol]
   Genes: LmjF14.0320 or LmjF22.0230 or LmjF11.0520 or LmjF27.0670

53. sulfate transport in/out via proton symport
   H [extracellular_space] + Sulfate [extracellular_space] ⇌ H [cytosol] + Sulfate [cytosol]
   Genes: LmjF28.1690

54. succinate transporter in/out via proton symport
   H [extracellular_space] + Succinate [extracellular_space] ⇌ H [cytosol] + Succinate [cytosol]

55. L-threonine transport in/out via proton symporter
   H [extracellular_space] + L Threonine [extracellular_space] ⇌ H [cytosol] + L Threonine [cytosol]
   Genes: LmjF14.0320 or LmjF22.0230 or LmjF11.0520 or LmjF27.0670

56. thymine reversible transport via proton antiport
   Thymine [cytosol] + H [extracellular_space] ⇌ H [cytosol] + Thymine [extracellular_space]

57. L-tryptophan transport via ABC system
   ATP [cytosol] + H2O [cytosol] + L Tryptophan [extracellular_space] → ADP [cytosol] + H [cytosol] + Phosphate [cytosol] + L Tryptophan [cytosol]
   Genes: LmjF36.0420 or LmjF27.1580 or LmjF31.1800 or LmjF35.5360 or LmjF31.1790 or LmjF31.1820 or LmjF27.0680 or LmjF36.6830 or LmjF33.1420 or LmjF35.5350

58. L-tyrosine transport via ABC system
   ATP [cytosol] + H2O [cytosol] + L Tyrosine [extracellular_space] → ADP [cytosol] + H [cytosol] + Phosphate [cytosol] + L Tyrosine [cytosol]
   Genes: LmjF36.0420 or LmjF27.1580 or LmjF31.1800 or LmjF35.5360 or LmjF31.1790 or LmjF31.1820 or LmjF27.0680 or LmjF36.6830 or LmjF33.1420 or LmjF35.5350

59. uracil transport in via proton symport
   H [extracellular_space] + Uracil [extracellular_space] → H [cytosol] + Uracil [cytosol]

60. Urea transport via facilitate diffusion
   Urea [extracellular_space] ⇌ Urea [cytosol]

61. L-valine transport in/out via proton symport
   H [extracellular_space] + L Valine [extracellular_space] ⇌ H [cytosol] + L Valine [cytosol]
   Genes: LmjF35.4410

62. xanthine transport in via proton symport
   H [extracellular_space] + Xanthine [extracellular_space] → H [cytosol] + Xanthine [cytosol]

63. zymosterol reversible transport
   Zymosterol [extracellular_space] ⇌ Zymosterol [cytosol]